Organism: Burkholderia orbicola (strain AU 1054)

Member: tRNA-cytidine(32) 2-sulfurtransferase, gene ttcA (Bcen_2366), UniProt Q1BSY9, EC 2.8.1.-
  cytidine(32) in tRNA + S-sulfanyl-L-cysteinyl-[cysteine desulfurase] + AH2 + ATP => 2-thiocytidine(32) in tRNA + L-cysteinyl-[cysteine desulfurase] + A + AMP + diphosphate + H(+) [RHEA:57048]
  Cofactors: Mg(2+), [4Fe-4S] cluster
  Location: Cytoplasm
  Function: Catalyzes the ATP-dependent 2-thiolation of cytidine in position 32 of tRNA, to form 2-thiocytidine (s(2)C32). The sulfur atoms are provided by the cysteine/cysteine desulfurase (IscS) system.
  Evidence for the pathway: by sequence model

Pathway: tRNA modification in Burkholderia orbicola (strain AU 1054).
